# (Gal)3 (Ribf)2
KEGG glycan G07231

## Properties
- Mass: 768.7
- Composition: (Gal)3 (Ribf)2

## Cross-references
- CCSD
- GlyTouCan: G08554OQ
- JCGGDB: JCGG-STR013049
